MNXR129945: reaction in the MetaNetX namespace

Reaction: SSKQ-N-(2,4-dinitrophenyl)ethylenediamine (MNXM162280) + 2-Aminobenzoyl-KER (MNXM165737) = 2-Aminobenzoyl-KERSSKQ-N-(2,4-dinitrophenyl)ethylenediamine (MNXM165738) + H2O (WATER)
Not balanced or not checked.
Compounds:
- SSKQ-N-(2,4-dinitrophenyl)ethylenediamine (MNXM162280; sabiorkM:25604)
- 2-Aminobenzoyl-KER (MNXM165737; sabiorkM:25638)
- 2-Aminobenzoyl-KERSSKQ-N-(2,4-dinitrophenyl)ethylenediamine (MNXM165738; sabiorkM:25775)
- H2O (WATER; mnx:WATER), H2O, charge 0, SMILES [H]O[H]
EC numbers: 3.4.21

The same reaction in each source database:
- SABIO-RK 10682: H2O + 2-Aminobenzoyl-KERSSKQ-N-(2,4-dinitrophenyl)ethylenediamine = SSKQ-N-(2,4-dinitrophenyl)ethylenediamine + 2-Aminobenzoyl-KER
